Organism: Homo sapiens

Regulation collected from pathway and interaction resources:
MYC (Myc proto-oncogene protein) inhibits [this gene product] [SPIKE; PMID 17093053]
AR (Androgen receptor) regulates transcription of [this gene product] [HTRIdb; PMID 20610535]
FOXP3 (Forkhead box protein P3) regulates transcription of [this gene product] [HTRIdb; PMID 20554955]
Binding partners, no direction known: GPS2 [HuRI, IntAct; PMID 25416956, 31515488, 32296183]; HSF4 [HINT, HuRI; PMID 33961781]; IRAK2 [HINT, InnateDB; PMID 21903422, 33961781]; STMN2 [HuRI, IntAct; PMID 32296183]

Intercellular roles and location: intracellular

Target: SESTD1
Identifier: Q86VW0
Protein name: SEC14 domain and spectrin repeat-containing protein 1